Ortholog: mycolactone core lactone polyketide synthase MlsA2
KEGG ortholog K16450
Symbol: mlsA2

Pathways
  Type I polyketide structures (map01052)

Functional classification
  KEGG Orthology (KO) > Brite Hierarchies > Protein families: metabolism > Polyketide biosynthesis proteins
  Polyketide biosynthesis proteins > Polyketide synthase (PKS) > Modular type I PKS > cis-AT PKS > Mycolactone PKS

References
  Stinear TP et al. Giant plasmid-encoded polyketide synthases produce the macrolide toxin of Mycobacterium ulcerans. Proc Natl Acad Sci U S A 101:1345-9 (2004) doi:10.1073/pnas.0305877101
  Pidot SJ et al. Deciphering the genetic basis for polyketide variation among mycobacteria producing mycolactones. BMC Genomics 9:462 (2008) doi:10.1186/1471-2164-9-462
